Pathway figure: HOG pathway in A
Paper: The response regulator Skn7 of Aspergillus fumigatus is essential for the antifungal effect of fludioxonil. Sebastian Schruefer, et al. Sci Rep. 2021;11:5317. PMC7935864, Figure 1
Automatic matches of the figure's words to Homo sapiens gene names (unchecked): MAP2K3, MAP2K6, MAP2K7, MAP2K5, MAP2K4, MAPK14, MAPK3, MAPK8, MAPK11, MAPK13, MAPK12, MAPK1, MAPK9, MAPK10, MAK

Caption: Schematic representation of the HOG pathway in A. fumigatus. Proteins that were characterized in this study are indicated in bold letters. Group III HHK = group III hybrid histidine kinase, HPt = histidine-containing phosphotransfer protein, RR = response regulator, MAPKKK = mitogen-activated protein kinase kinase kinase.
